Reaction: (2R,3R,5S,6R)-6-(Ethyl)-2-(S-pantetheinyl)-carbapenam-3-carboxylate <=> C23073
KEGG reaction R13555

Equation:
(2R,3R,5S,6R)-6-(Ethyl)-2-(S-pantetheinyl)-carbapenam-3-carboxylate <=> C23073

Compounds:
(2R,3R,5S,6R)-6-(Ethyl)-2-(S-pantetheinyl)-carbapenam-3-carboxylate (C22948, C20H33N3O7S)
C23073 (C23073, C20H31N3O7S)
